MNXR203389: reaction in the MetaNetX namespace

Reaction: NADH (MNXM10) + a 17-oxo steroid (MNXM33627) = a 17beta-hydroxy steroid (MNXM1369147) + NAD(+) (MNXM8)
Not balanced or not checked.
Compounds:
- NADH (MNXM10; chebi:57945), C21H27N7O14P2, charge -2, SMILES NC(=O)C1=CN([C@@H]2O[C@H](COP(=O)([O-])OP(=O)([O-])OC[C@H]3O[C@@H](N4C=NC5=C4N=CN=C5N)[C@H](O)[C@@H]3O)[C@@H](O)[C@H]2O)C=CC1
- a 17-oxo steroid (MNXM33627; chebi:19168), C18H27O*, charge 0, SMILES [*]C12CCCCC1CCC1C3CCC(=O)C3(C)CCC12
- a 17beta-hydroxy steroid (MNXM1369147; chebi:35343), C18H29O*, charge 0, SMILES [*]C12CCCCC1CCC1C2CCC2(C)C1CC[C@@H]2O
- NAD(+) (MNXM8; chebi:57540), C21H26N7O14P2, charge -1, SMILES NC(=O)C1=CC=C[N+]([C@@H]2O[C@H](COP(=O)([O-])OP(=O)([O-])OC[C@H]3O[C@@H](N4C=NC5=C4N=CN=C5N)[C@H](O)[C@@H]3O)[C@@H](O)[C@H]2O)=C1

The same reaction in each source database:
- Rhea 81599: a 17beta-hydroxy steroid + NAD(+) = a 17-oxo steroid + NADH + H(+)
